Automatic matches of the figure's words to Homo sapiens gene names (unchecked): NF1, PDK1, PTEN, TSC2, TSC1, RHEB, NF2, DEPTOR, SGK1, IRS1

Caption: Intracellular signaling of mTORC1 and mTORC2.
Paper: The mTOR signaling pathway as a treatment target for intracranial neoplasms. Doreen Pachow, et al. Neuro Oncol. 2015 Feb;17(2):189-199. PMC4288522, F1
Pathway figure: Intracellular signaling of mTORC1 and mTORC2
